Stoichiometric calculation of metabolic flux distribution in E
Acetate Metabolism in a pta Mutant of Escherichia coli W3110: Importance of Maintaining Acetyl Coenzyme A Flux for Growth and Survival. Dong-Eun Chang, et al. J Bacteriol. 1999 Nov;181(21):6656-6663. PMC94129, FIG. 6

Stoichiometric calculation of metabolic flux distribution in E. coli. The flux distribution was analyzed by Holms’ method () with a slight modification in that the TCA cycle was assumed not to work in a cyclic mode but to function only for the generation of OAA, and α-ketoglutarate (, , ). Numbers in the middle of arrows indicate the fluxes through the specific metabolic step in the direction of the arrow. Italic numbers under precursor metabolites indicate the fluxes incorporated into biomass. A negative value means that the flux is in the direction opposite to the arrow. (a) Flux distribution in an ideal E. coli cell in which the central metabolism is working only for generating the exact amount of the required precursor metabolites and NADPH to make 1 g of biomass (). The flux through a specific metabolic step was calculated by adding the amounts of precursor metabolites downstream of the metabolic step to make 1 g of biomass. In the resulting flux distribution, the amount of NADPH produced (4.319 mmol) was much smaller than that required to make 1 g of biomass (18.225 mmol). The shortage was covered by the uptake of additional (1.159 mmol) glucose and metabolizing it through the pentose phosphate pathway. (b) Flux distribution in wild-type E. coli in which the central metabolism works to supply the required amounts of precursor metabolites, NADPH, and ATP for 1 g of biomass and the production of acetate, which corresponds to 15% of input carbon. Numbers in parentheses indicate the fluxes for the pta mutant. The fluxes were calculated by adding the fluxes presented in panel a and the additional flux needed to produce acetate (wild type) or acetate, pyruvate, d-lactate, and glutamate (pta mutant). Abbreviations: AcCoA, acetyl CoA; α-KG, α-ketoglutarate; CIT, citrate; ERP, erythrose 4-phosphate; F6P, fructose 6-phosphate; G6P, glucose 6-phosphate; IsoCIT, isocitrate; 3PG, 3-phosphoglycerate; PP, pentose phosphate; PYR, pyruvate; TP, triose phosphate; SucCoA, succinyl CoA.
